A drug

[Properties]
  Formula: C23H19N3O2
  Exact mass: 369.1477
  Mol weight: 369.41

[Efficacy]
  Antineoplastic, Receptor tyrosine kinase inhibitor

[Targets]
  MET

[Pathways of the targets]
  Ras signaling pathway (hsa04014)
  Focal adhesion (hsa04510)
  Adherens junction (hsa04520)
  Pathways in cancer (hsa05200)

[Interactions]
  DDI search

[Class]
  Antineoplastic
  DG01918  Tyrosine kinase inhibitor
  DG01917  Receptor tyrosine kinase inhibitor

Name of this drug: Tivantinib (JAN/USAN/INN)
KEGG drug D10173

[Classification]
  Drug groups > Antineoplastic > DG01918  Tyrosine kinase inhibitor > DG01917  Receptor tyrosine kinase inhibitor
  Target-based classification of drugs > Protein kinases > Receptor tyrosine kinases (RTK) > MET family > MET

[Cross-references]
  CAS: 905854-02-6
  PubChem: 135626891
  PDB-CCD: TIV[PDBj]
  LigandBox: D10173
